# cholesterol,NADPH:oxygen oxidoreductase (5beta,6beta-epoxidizing)
KEGG reaction R01453

Equation
Cholesterol + Oxygen + NADPH + H+ <=> Cholesterol-5beta,6beta-epoxide + NADP+ + H2O

Compounds
* H2O (C00001, H2O)
* NADPH (C00005, C21H30N7O17P3)
* NADP+ (C00006, C21H29N7O17P3)
* Oxygen (C00007, O2)
* H+ (C00080, H)
* Cholesterol (C00187, C27H46O)
* Cholesterol-5beta,6beta-epoxide (C05418, C27H46O2)

Substrate-product pairs
* NADPH / NADP+ (RC00001)
* Cholesterol / Cholesterol-5beta,6beta-epoxide (RC00520)

Enzymes
* (EC 1.14.13.-)
